PBRM1 (polybromo 1)
Homo sapiens, CollecTRI

Content: signed transcription factor to target gene interactions collected from curated and text-mined resources

Activated targets (4):
- CDKN1A (cyclin dependent kinase inhibitor 1A): ExTRI, SIGNOR; PMID 18339845
- S100A13 (S100 calcium binding protein A13): SIGNOR; PMID 15601824
- CRABP2 (cellular retinoic acid binding protein 2): SIGNOR; PMID 15601824
- RARB (retinoic acid receptor beta): SIGNOR; PMID 15601824

Targets with no sign in the literature, counted as activated by default (5):
- SMARCA2 (SWI/SNF related BAF chromatin remodeling complex subunit ATPase 2): ExTRI; PMID 22233809
- IL10 (interleukin 10): ExTRI; PMID 22336179
- CSF2 (colony stimulating factor 2): ExTRI; PMID 8289796
- CREBBP (CREB binding lysine acetyltransferase): ExTRI; PMID 22336179
- SMARCA4 (SWI/SNF related BAF chromatin remodeling complex subunit ATPase 4): ExTRI; PMID 22233809
